Pathway: Integrin signaling
KEGG reference pathway map04518

## Interactions and regulation (gene names of Homo sapiens (human))
  Key: -> activation, -| inhibition, => induced expression, =| repressed expression, --- binding, -+- dissociation, ..> indirect effect, -/- lost interaction, ... state change.
  LAMC3 group (LAMC3, LAMB4, LAMA1, LAMA2, LAMA3, LAMA4, LAMA5, LAMB1, LAMB2, LAMB3, LAMC1, LAMC2) -> the complex of ITGB1 + ITGA3
  VCAM1 -> the complex of ITGA9 + ITGB1
  FN1 -> the complex of ITGB1 + ITGA5
  FN1 -> the complex of ITGAV + ITGB1
  COL1A1 group (COL1A1, COL1A2, COL2A1, COL4A1, COL4A2, COL4A3, COL4A4, COL4A5, COL4A6, COL6A1, COL6A2, COL6A3, COL9A1, COL9A2, COL9A3, COL6A6, COL6A5) -> the complex of ITGB1 + ITGA1
  LAMC3 group -> the complex of ITGB1 + ITGA1
  COL1A1 group -> the complex of ITGA2 + ITGB1
  LAMC3 group -> the complex of ITGA2 + ITGB1
  CHAD -> the complex of ITGA2 + ITGB1
  RELN -> the complex of ITGB1 + ITGA3
  COMP group (COMP, THBS1, THBS2, THBS3, THBS4) -> the complex of ITGB1 + ITGA3
  LAMC3 group -> the complex of ITGB1 + ITGA6
  SPP1 -> the complex of ITGA9 + ITGB1
  TNC group (TNC, TNN, TNR, TNXB) -> the complex of ITGA9 + ITGB1
  VCAM1 -> the complex of ITGB1 + ITGA4
  ICAM4 -> the complex of ITGB1 + ITGA4
  MADCAM1 -> the complex of ITGB1 + ITGA4
  CDH1 -> the complex of ITGAE + ITGB7
  ICAM1 group (ICAM1, ICAM2, ICAM3, ICAM4) -> the complex of ITGAL + ITGB2
  C3 -> the complex of ITGAM + ITGB2
  ICAM1/ICAM4 -> the complex of ITGAM + ITGB2
  FGA/FGB/FGG -> the complex of ITGAM + ITGB2
  FN1 -> the complex of ITGA8 + ITGB1
  VTN -> the complex of ITGA8 + ITGB1
  TNC group -> the complex of ITGA8 + ITGB1
  FBN1 -> the complex of ITGB1 + ITGA5
  DSPP -> the complex of ITGB1 + ITGA5
  SPP1 -> the complex of ITGB1 + ITGA5
  COMP group -> the complex of ITGB1 + ITGA5
  SPP1 -> the complex of ITGAV + ITGB1
  VTN -> the complex of ITGAV + ITGB1
  VTN -> the complex of ITGAV + ITGB3
  FN1 -> the complex of ITGAV + ITGB3
  VWF -> the complex of ITGAV + ITGB3
  SPP1 -> the complex of ITGAV + ITGB3
  COL1A1 group -> the complex of ITGA10 + ITGB1
  COL1A1 group -> the complex of ITGA11 + ITGB1
  LAMC3 group -> the complex of ITGB1 + ITGA7
  LAMC3 group -> the complex of ITGA6 + ITGB4
  FN1 -> the complex of ITGA4 + ITGB7
  FN1 -> the complex of ITGB1 + ITGA4
  SPP1 -> the complex of ITGB1 + ITGA4
  COMP group -> the complex of ITGB1 + ITGA4
  MADCAM1 -> the complex of ITGA4 + ITGB7
  VCAM1 -> the complex of ITGA4 + ITGB7
  C3 -> the complex of ITGAX + ITGB2
  ICAM1/ICAM4 -> the complex of ITGAX + ITGB2
  FGA/FGB/FGG -> the complex of ITGAX + ITGB2
  ICAM3 -> the complex of ITGAD + ITGB2
  VCAM1 -> the complex of ITGAD + ITGB2
  FGA/FGB/FGG -> the complex of ITGAD + ITGB2
  the complex of NPNT + FREM1/FREM2 + FRAS1 -> the complex of ITGA8 + ITGB1
  FN1 -> the complex of ITGA2B + ITGB3
  VWF -> the complex of ITGA2B + ITGB3
  COMP group -> the complex of ITGA2B + ITGB3
  FGA/FGB/FGG -> the complex of ITGA2B + ITGB3
  COMP group -> the complex of ITGAV + ITGB3
  VTN -> the complex of ITGAV + ITGB5
  IBSP -> the complex of ITGAV + ITGB5
  SPP1 -> the complex of ITGAV + ITGB5
  DMP1 -> the complex of ITGAV + ITGB3
  FGA/FGB/FGG -> the complex of ITGAV + ITGB3
  TGFB1 -> the complex of ITGAV + ITGB5
  SPP1 -> the complex of ITGA4 + ITGB7
  FN1 -> the complex of ITGAD + ITGB2
  VTN -> the complex of ITGA2B + ITGB3
  FN1 -> the complex of ITGB6 + ITGAV
  TNC group -> the complex of ITGB6 + ITGAV
  FN1 -> the complex of ITGB8 + ITGAV
  DSPP -> the complex of ITGB6 + ITGAV
  TGFB1 -> the complex of ITGB6 + ITGAV
  TGFB1 -> the complex of ITGB8 + ITGAV
  CHAD group (LAMC3, CHAD, COL1A1, COL1A2, COL2A1, COL4A1, COL4A2, COL4A3, COL4A4, COL4A5, COL4A6, COL6A1, COL6A2, COL6A3, COL9A1, COL9A2, COL9A3, COMP, COL6A6, FREM1, DMP1, DSPP, FBN1, FGA, FGB, FGG, LAMB4, FN1, NPNT, COL6A5, LAMA1, TNC, IBSP, ICAM1, ICAM2, ICAM3, ICAM4, FREM2, LAMA2, LAMA3, LAMA4, LAMA5, LAMB1, LAMB2, LAMB3, LAMC1, LAMC2, RELN, TNN, SPP1, TGFB1, THBS1, THBS2, THBS3, THBS4, TNR, TNXB, C3, VCAM1, VTN, VWF, FRAS1, MADCAM1, CDH1) -> the complex of ITGB1 group (ITGB1, ITGB2, ITGB3, ITGB4, ITGB5, ITGB6, ITGB7, ITGB8) + ITGA11 group (ITGA11, ITGA6, ITGA1, ITGA2, ITGA2B, ITGA3, ITGA4, ITGA5, ITGA7, ITGA9, ITGAD, ITGAE, ITGAL, ITGAM, ITGAV, ITGAX, ITGA10, ITGA8)
  the complex of ITGB1 group + ITGA11 group -> FLNA/FLNB; TLN1/TLN2; VCL; PXN; ACTN4/ACTN1; FERMT2/FERMT1/FERMT3; the complex of PARVB/PARVA/PARVG + LIMS1/LIMS2 + ILK; PTK2; SRC
  PXN -> ACTB/ACTG1
  VCL -> ACTB/ACTG1
  TLN1/TLN2 -> ACTB/ACTG1
  FLNA/FLNB -> ACTB/ACTG1
  the complex of PARVB/PARVA/PARVG + LIMS1/LIMS2 + ILK -> ACTB/ACTG1; ARHGEF6
  ARHGEF6 -> RAC1/RAC2/RAC3; CDC42
  CDC42 -> ACTB/ACTG1 (indirect effect)
  RAC1/RAC2/RAC3 -> ACTB/ACTG1 (indirect effect)
  ACTN4/ACTN1 -> ACTB/ACTG1
  SRC -> PIK3CA group (PIK3CA, PIK3CB, PIK3CD, PIK3R1, PIK3R2, PIK3R3, P3R3URF-PIK3R3)
  PIK3CA group -> AKT3/AKT1/AKT2 (indirect effect)
  AKT3/AKT1/AKT2 -> MTOR (phosphorylation)
  PTK2 -> PIK3CA group
  ILK -| GSK3B (phosphorylation)
  ILK -> AKT3/AKT1/AKT2 (phosphorylation)
  GSK3B -| CTNNB1 (phosphorylation)
  CTNNB1 -> CCND1/CCND2/CCND3 (indirect effect)
  EGF group (EGF, VEGFD, HGF, IGF1, PDGFA, PDGFB, PGF, PDGFC, VEGFA, VEGFB, VEGFC, PDGFD) -> EGFR group (EGFR, ERBB2, FLT1, FLT4, IGF1R, KDR, MET, PDGFRA, PDGFRB)
  EGFR group --- NCK2
  NCK2 --- LIMS1/LIMS2

## Orthologs on the map
  phosphatidylinositol-4,5-bisphosphate 3-kinase catalytic subunit alpha/beta/delta (PIK3CA_B_D, K00922) [EC 2.7.1.153]: human PIK3CA, PIK3CB, PIK3CD, PIK3CG
  catenin beta 1 (CTNNB1, K02105): human CTNNB1
  phosphoinositide-3-kinase regulatory subunit alpha/beta/delta (PIK3R1_2_3, K02649): human P3R3URF-PIK3R3, PIK3R5, PIK3R1, PIK3R2, PIK3R3
  glycogen synthase kinase 3 beta (GSK3B, K03083) [EC 2.7.11.26]: human GSK3B
  von Willebrand factor (VWF, K03900): human VWF
  fibrinogen alpha chain (FGA, K03903): human FGA
  fibrinogen beta chain (FGB, K03904): human FGB
  fibrinogen gamma chain (FGG, K03905): human FGG
  complement component 3 (C3, K03990): human C3
  epidermal growth factor (EGF, K04357): human EGF
  platelet-derived growth factor subunit A (PDGFA, K04359): human PDGFA, PDGFB
  epidermal growth factor receptor (EGFR, ERBB1, K04361) [EC 2.7.10.1]: human EGFR
  platelet-derived growth factor receptor alpha (PDGFRA, CD140A, K04363) [EC 2.7.10.1]: human PDGFRA
  Ras-related C3 botulinum toxin substrate 1 (RAC1, K04392): human RAC1
  cell division control protein 42 (CDC42, K04393): human CDC42; budding yeast CDC42
  filamin-A (FLNA, K04437): human FLNA, FLNB, FLNC
  RAC serine/threonine-protein kinase (AKT, K04456) [EC 2.7.11.1]: human AKT3, AKT1, AKT2
  G1/S-specific cyclin-D1 (CCND1, K04503): human CCND1
  thrombospondin 2/3/4/5 (THBS2S, K04659): human COMP, THBS2, THBS3, THBS4
  receptor tyrosine-protein kinase erbB-2 (ERBB2, HER2, K05083) [EC 2.7.10.1]: human ERBB2
  insulin-like growth factor 1 receptor (IGF1R, CD221, K05087) [EC 2.7.10.1]: human IGF1R
  platelet-derived growth factor receptor beta (PDGFRB, CD140B, K05089) [EC 2.7.10.1]: human PDGFRB
  FMS-like tyrosine kinase 1 (FLT1, VEGFR1, K05096) [EC 2.7.10.1]: human FLT1
  FMS-like tyrosine kinase 4 (FLT4, VEGFR3, K05097) [EC 2.7.10.1]: human FLT4
  kinase insert domain protein receptor (KDR, VEGFR2, K05098) [EC 2.7.10.1]: human KDR
  proto-oncogene tyrosine-protein kinase Met (MET, HGFR, K05099) [EC 2.7.10.1]: human MET
  vascular endothelial growth factor A (VEGFA, K05448): human VEGFA
  vascular endothelial growth factor C/D (VEGFC_D, K05449): human VEGFD, VEGFC
  platelet derived growth factor C/D (PDGFC_D, K05450): human PDGFC, PDGFD
  insulin-like growth factor 1 (IGF1, K05459): human IGF1
  hepatocyte growth factor (HGF, K05460): human HGF
  laminin, gamma 1 (LAMC1, K05635): human LAMC1
  laminin, beta 1 (LAMB1, K05636): human LAMB1
  laminin, alpha 1/2 (LAMA1_2, K05637): human LAMA1, LAMA2
  cadherin 1, type 1, E-cadherin (CDH1, CDHE, K05689): human CDH1
  actin beta/gamma 1 (ACTB_G1, K05692): human ACTB, ACTG1
  actinin alpha 1/4 (ACTN1_4, K05699): human ACTN4, ACTN1, ACTN2, ACTN3
  vinculin (VCL, K05700): human VCL
  tyrosine-protein kinase Src (SRC, K05704) [EC 2.7.10.2]: human SRC
  fibronectin 1 (FN1, K05717): human FN1
  integrin alpha L (ITGAL, CD11a, K05718): human ITGAL
  integrin beta 1 (ITGB1, CD29, K05719): human ITGB1
  focal adhesion kinase 1 (PTK2, FAK, K05725) [EC 2.7.10.2]: human PTK2
  Rho guanine nucleotide exchange factor 6 (ARHGEF6, PIXA, K05729): human ARHGEF6
  paxillin (PXN, K05760): human PXN
  collagen type I alpha (COL1A, K06236): human COL1A1, COL1A2, COL2A1, COL3A1, COL5A1, COL5A2, COL11A1, COL11A2, COL24A1, COL5A3, COL27A1
  collagen type IV alpha (COL4A, K06237): human COL4A1, COL4A2, COL4A3, COL4A4, COL4A5, COL4A6
  collagen type VI alpha (COL6A, K06238): human COL6A1, COL6A2, COL6A3, COL6A6, COL6A5
  laminin, alpha 3/5 (LAMA3_5, K06240): human LAMA3, LAMA5
  laminin, alpha 4 (LAMA4, K06241): human LAMA4
  laminin, beta 2 (LAMB2, K06243): human LAMB2
  laminin, beta 3 (LAMB3, K06244): human LAMB3
  laminin, beta 4 (LAMB4, K06245): human LAMB4
  laminin, gamma 2 (LAMC2, K06246): human LAMC2
  laminin, gamma 3 (LAMC3, K06247): human LAMC3
  chondroadherin (CHAD, K06248): human CHAD
  reelin (RELN, K06249) [EC 3.4.21.-]: human RELN
  secreted phosphoprotein 1 (SPP1, BNSP, K06250): human SPP1
  vitronectin (VTN, K06251): human VTN
  tenascin (TN, K06252): human TNC, TNN, TNR, TNXB
  integrin binding sialoprotein (IBSP, K06253): human IBSP
  talin (TLN, K06271): human TLN1, TLN2
  integrin-linked kinase (ILK, K06272) [EC 2.7.11.1]: human ILK
  parvin (PARV, K06275): human PARVB, PARVA, PARVG
  integrin alpha M (ITGAM, CD11b, K06461): human ITGAM
  integrin alpha X (ITGAX, CD11c, K06462): human ITGAX
  integrin beta 2 (ITGB2, CD18, K06464): human ITGB2
  integrin alpha 2B (ITGA2B, CD41, K06476): human ITGA2B
  integrin alpha 1 (ITGA1, CD49a, K06480): human ITGA1
  integrin alpha 2 (ITGA2, CD49b, K06481): human ITGA2
  integrin alpha 3 (ITGA3, CD49c, K06482): human ITGA3
  integrin alpha 4 (ITGA4, CD49d, K06483): human ITGA4
  integrin alpha 5 (ITGA5, CD49e, K06484): human ITGA5
  integrin alpha 6 (ITGA6, CD49f, K06485): human ITGA6
  intercellular adhesion molecule 3 (ICAM3, CD50, K06486): human ICAM3
  integrin alpha V (ITGAV, CD51, K06487): human ITGAV
  intercellular adhesion molecule 1 (ICAM1, CD54, K06490): human ICAM1
  integrin beta 3 (ITGB3, CD61, K06493): human ITGB3
  intercellular adhesion molecule 2 (ICAM2, CD102, K06523): human ICAM2
  integrin alpha E (ITGAE, CD103, K06524): human ITGAE
  integrin beta 4 (ITGB4, CD104, K06525): human ITGB4
  vascular cell adhesion molecule 1 (VCAM1, CD106, K06527): human VCAM1
  intercellular adhesion molecule 4 (ICAM4, CD242, K06581): human ICAM4
  integrin alpha 7 (ITGA7, K06583): human ITGA7
  integrin alpha 8 (ITGA8, K06584): human ITGA8
  integrin alpha 9 (ITGA9, K06585): human ITGA9
  integrin alpha 10 (ITGA10, K06586): human 101060422, ITGA10
  integrin alpha 11 (ITGA11, K06587): human ITGA11
  integrin beta 5 (ITGB5, K06588): human ITGB5
  integrin beta 6 (ITGB6, K06589): human ITGB6
  integrin beta 7 (ITGB7, K06590): human ITGB7
  integrin beta 8 (ITGB8, K06591): human ITGB8
  integrin alpha D (ITGAD, CD11d, K06594): human ITGAD
  mucosal vascular addressin cell adhesion molecule 1 (MADCAM1, K06779): human MADCAM1
  nephronectin (NPNT, K06824): human NPNT
  fibrillin 1 (FBN1, K06825): human FBN1
  serine/threonine-protein kinase mTOR (MTOR, FRAP, K07203) [EC 2.7.11.1]: human MTOR; budding yeast TOR1, TOR2
  Ras-related C3 botulinum toxin substrate 2 (RAC2, K07860): human RAC2
  Ras-related C3 botulinum toxin substrate 3 (RAC3, K07861): human RAC3
  collagen type IX alpha (COL9A, K08131): human COL9A1, COL9A2, COL9A3
  G1/S-specific cyclin-D2 (CCND2, K10151): human CCND2
  G1/S-specific cyclin-D3 (CCND3, K10152): human CCND3
  transforming growth factor beta-1 (TGFB1, K13375): human TGFB1
  thrombospondin 1 (THBS1, K16857): human THBS1
  vascular endothelial growth factor B (VEGFB, K16858): human VEGFB
  placenta growth factor (PGF, K16859): human PGF
  kindlin 1 (FERMT1, KIND1, K17082): human FERMT1
  kindlin 2 (FERMT2, KIND2, K17083): human FERMT2
  kindlin 3 (FERMT3, KIND3, K17084): human FERMT3
  platelet-derived growth factor subunit B (PDGFB, K17386): human PDGFB
  collagen type II alpha (COL2A, K19719): human COL2A1
  NCK adaptor protein 2 (NCK2, GRB4, K19862): human NCK2
  dentin matrix acidic phosphoprotein 1 (DMP1, K23328): human DMP1
  LIM and senescent cell antigen-like-containing domain protein 1/2 (LIMS1_2, PINCH1_2, K23354): human LIMS1, LIMS2
  extracelluar matrix protein FRAS1 (FRAS1, K23379): human FRAS1
  FRAS1-related extracelluar matrix protein 1/2 (FREM1_2, K23380): human FREM1, FREM2
  dentin sialophosphoprotein (DSPP, K23573): human DSPP
  filamin-B (FLNB, K27392): human FLNB

## References
  PubMed ids linked to this entry: 12743027, 24467163, 24904821, 35804980, 36588107, 40001469, 40748480
